A biochemical reaction

Equation
L-Isoleucine + Oxygen + [Reduced NADPH---hemoprotein reductase] <=> N-Hydroxy-L-isoleucine + [Oxidized NADPH---hemoprotein reductase] + H2O

Compounds
- H2O (C00001, H2O)
- Oxygen (C00007, O2)
- L-Isoleucine (C00407, C6H13NO2)
- [Reduced NADPH---hemoprotein reductase] (C03024)
- [Oxidized NADPH---hemoprotein reductase] (C03161)
- N-Hydroxy-L-isoleucine (C20310, C6H13NO3)

Substrate-product pairs
- NADPH / NADP+ (RC00001)
- L-Isoleucine / N-Hydroxy-L-isoleucine (RC00365)

Pathways
- Cyanoamino acid metabolism (map00460)
- Biosynthesis of secondary metabolites (map01110)

Name of this reaction: L-isoleucine,[reduced NADPH---hemoprotein reductase]:oxygen oxidoreductase (N-hydroxylating)
KEGG reaction R10027

Enzymes
- valine N-monooxygenase (EC 1.14.14.38)
- isoleucine N-monooxygenase (EC 1.14.14.39)

Orthologs
- valine N-monooxygenase (CYP79D1_2, K13401)
- isoleucine N-monooxygenase (CYP79D3_4, K14984)

Comment
- the first step of three-step reaction (see R09403, R10027+R10028+R10029)

Cross-references
- RHEA: 30482
